Foxm1 (MGI:MGI:1347487)
Organism: Mus musculus
Type: Gene Ontology causal activity model

Annotated activities:
- Foxm1 acts causally upstream of or within regulation of cell population proliferation (occurs in liver) [mutant phenotype: PMID 15531365]
- Foxm1 acts causally upstream of or within vasculogenesis (occurs in left lung vascular element) [mutant phenotype: PMID 15817462]
- Foxm1 acts causally upstream of or within liver development (results in development of liver) [mutant phenotype: PMID 15531365]
- Foxm1 acts causally upstream of or within positive regulation of cell population proliferation [mutant phenotype: PMID 15817462]
- Foxm1 acts causally upstream of or within vasculogenesis (occurs in right lung vascular element) [mutant phenotype: PMID 15817462]
- Foxm1 acts causally upstream of or within positive regulation of transcription by RNA polymerase II (input Lama4) [direct assay: PMID 15817462]
- Foxm1 acts causally upstream of or within positive regulation of transcription by RNA polymerase II (input Itgb3) [direct assay: PMID 17261592]
- Foxm1 acts causally upstream of or within liver development (results in development of common bile duct) [mutant phenotype: PMID 15531365]
- Foxm1 has transcription cis-regulatory region binding; input Itgb3 [direct assay: PMID 17261592]
Other statements:
- Foxm1 (located in nucleus) [direct assay: PMID 17261592]